Synthesis and degradation of ketone bodies in Saccharomyces cerevisiae S288C
Subsystem of Smallbone2013 - Yeast metabolic model with modular rate law (BioModels BIOMD0000000472), a genome-scale metabolic model of Saccharomyces cerevisiae S288C. It holds 1 reaction.
The model assigns no subsystems; reactions are grouped by the KEGG pathway of their KEGG reaction, so a group may be only a fragment of its pathway.

reaction | equation | compartment | EC | gene rule | PMID
r_0559: hydroxymethylglutaryl CoA synthase | acetoacetyl-CoA + acetyl-CoA ⇌ 3-hydroxy-3-methylglutaryl-CoA + CoA | cell | - | - | -